Pathway figure: Nucleolar Integrity Is Required for the Maintenance of Long-Term Synaptic Plasticity
Paper: Nucleolar Integrity Is Required for the Maintenance of Long-Term Synaptic Plasticity. Kim D. Allen, et al. PLoS One. 2014;9(8):e104364. PMC4121280, F10

Caption: Synaptic stimulation activates adenylate cyclase (AC) resulting in the rapid release of cAMP and the activation of the cAMP→PKA→ERK pathway (kinases are indicated in yellow). Stimuli leading to long-term plasticity activate mTOR dependent protein synthesis of preexisting RNA granules (red ovals) allowing the transition into late-phase synaptic plasticity. Simultaneously, the cAMP→PKA→ERK pathway induces the synthesis and activation of chromatin remodeling proteins (e.g. PARP-1) and new gene expression. It is not yet known whether the mTOR pathway directly contributes to the activation and up-regulation of PARP-1 (dashed line). PARP-1 opens the chromatin allowing activity-dependent transcription to take place. Among the new genes expressed are activity-dependent Pol I transcripts required for the consolidation of late-phase synaptic plasticity. In this model, the new stimulation-evoked rRNAs give rise to new ribosomes. The new plasticity-dependent ribosomes are assembled into new RNA granules (green ovals) and shipped to activated synapses to maintain, through local protein synthesis, the long-lasting changes required for long-term synaptic plasticity and memory.
